Reaction: a carboxylate (MNXM739617) + an aromatic L-amino acid (MNXM97905) = an N-acylated aliphatic-L-amino acid (MNXM741771) + H2O (WATER)
Not balanced or not checked.
Compounds:
- a carboxylate (MNXM739617; metacycM:Carboxylates), CO2*, charge -1, SMILES [*]C(=O)[O-]
- an aromatic L-amino acid (MNXM97905; metacycM:Aromatic-L-Amino-Acids), C2H4NO2*, charge 0, SMILES [*][C@H]([NH3+])C(=O)[O-]
- an N-acylated aliphatic-L-amino acid (MNXM741771; metacycM:N-Acylated-Aliphatic-Amino-Acids), C3H2NO3*2, charge -1, SMILES [*]C(=O)N[C@@H]([*])C(=O)[O-]
- H2O (WATER; mnx:WATER), H2O, charge 0, SMILES [H]O[H]

The same reaction in each source database:
- MetaCyc: an N-acylated aromatic-L-amino acid + H2O => a carboxylate + an aromatic L-amino acid

Names: N-acyl-aromatic-L-amino acid amidohydrolase
EC numbers: 3.5.1.114 (N-acyl-aromatic-L-amino acid amidohydrolase)
Source identifiers: MetaCyc RXN-13683
MetaNetX MNXR118244
